# GguR - Comamonadaceae

Organism: Comamonadaceae
Source: RegPrecise 3
Regulator type: Transcription factor
Genomes: Acidovorax sp. JS42 (10 genes); Polaromonas sp. JS666 (11 genes); Polaromonas naphthalenivorans CJ2 (12 genes); Leptothrix cholodnii SP-6 (14 genes); Acidovorax avenae subsp. citrulli AAC00-1 (11 genes); Delftia acidovorans SPH-1 (11 genes); Comamonas testosteroni KF-1 (11 genes); Methylibium petroleiphilum PM1 (6 genes); Variovorax paradoxus S110 (15 genes)
Most common sites: ATGTTGTACGATGACGT, ATGTTGTCTGATAACGT, ACGTTATCAGACAACAT, ACGATGACGTATAACTT, AGGTTGTCTGATGACTG, CAGTCATCAGACAACCT

Regulated gene orthologs, most conserved first:
- gguR (Predicted D-glucarate or D-galactorate utilization regulator, GntR family): 9 of 9 genomes (Ajs_1995, Bpro_3110, Pnap_1590, Lcho_1116, Aave_2589, Daci_0253, CtesDRAFT_4119, Mpe_A0971, Vapar_1727)
- tctC1 (Tripartite tricarboxylate transporter family receptor, putative transporter for uronates): 9 of 9 genomes (Ajs_1994, Bpro_3101, Pnap_1601, Lcho_1120, Aave_2588, Daci_0252, CtesDRAFT_4120, Mpe_A0972, Vapar_1728)
- garD (D-galactarate dehydratase (EC 4.2.1.42)): 8 of 9 genomes (Ajs_1998, Bpro_3104, Pnap_1597, Lcho_2484, Aave_2595, Daci_0256, CtesDRAFT_4116, Vapar_1721)
- kdgD (5-dehydro-4-deoxyglucarate dehydratase (EC 4.2.1.41)): 7 of 9 genomes (Ajs_1993, Pnap_1596, Lcho_1117, Aave_2587, Daci_0251, CtesDRAFT_4121, Vapar_1729)
- tctC2 (Tripartite tricarboxylate transporter family receptor, putative transporter for uronates): 5 of 9 genomes (Ajs_1997, Aave_2597, Daci_0255, CtesDRAFT_4117, Vapar_1717)
- serA (D-3-phosphoglycerate dehydrogenase (EC 1.1.1.95)): 5 of 9 genomes (Ajs_1991, Lcho_1121, Daci_0249, CtesDRAFT_4211, Mpe_A0973)
- gudD (Glucarate dehydratase (EC 4.2.1.40)): 5 of 9 genomes (Ajs_1990, Lcho_1118, Daci_0248, CtesDRAFT_4124, Vapar_1731)
- udh (Uronate dehydrogenase (EC 1.1.1.203)): 5 of 9 genomes (Bpro_3109, Pnap_1591, Lcho_1115, Aave_2590, Vapar_1726)
- uxuP (Predicted glucuronate /galacturonate TRAP-type transporter, periplasmic component): 5 of 9 genomes (Bpro_3107, Pnap_1593, Lcho_1114, Aave_2592, Vapar_1724)
- uxuQ (Predicted glucuronate /galacturonate TRAP-type transporter, small permease component): 5 of 9 genomes (Bpro_3106, Pnap_1594, Lcho_1113, Aave_2593, Vapar_1723)
- uxuM (Predicted glucuronate /galacturonate TRAP-type transporter, large permease component): 5 of 9 genomes (Bpro_3105, Pnap_1595, Lcho_1112, Aave_2594, Vapar_1722)
- uxuL2 (Predicted glucuronolactone/galactarolactone lactonase): 4 of 9 genomes (Ajs_1999, Lcho_1111, Aave_2596, Daci_0257)
- uxuL1 (Predicted glucuronolactone/galactarolactone lactonase): 4 of 9 genomes (Bpro_3108, Pnap_1592, Aave_2591, Vapar_1725)
- garL (2-dehydro-3-deoxyglucarate aldolase (EC 4.1.2.20)): 4 of 9 genomes (Bpro_3103, Pnap_1599, Lcho_1122, Mpe_A0974)
- garR (2-hydroxy-3-oxopropionate reductase (EC 1.1.1.60)): 4 of 9 genomes (Bpro_3102, Pnap_1600, Lcho_1123, Mpe_A0975)
- kgsD (Alpha-ketoglutaric semialdehyde dehydrogenase (EC 1.2.1.26)): 4 of 9 genomes (Pnap_1598, Lcho_1119, Daci_0247, CtesDRAFT_4125)
- gudD2 (Glucarate dehydratase (EC 4.2.1.40)): 3 of 9 genomes (Ajs_1996, Daci_0254, CtesDRAFT_4118)
- tctC3 (Tripartite tricarboxylate transporter family receptor, putative transporter for uronates): 3 of 9 genomes (Ajs_1992, Daci_0250, CtesDRAFT_4122)
- aldE (Aldose 1-epimerase (EC 5.1.3.3)): 1 of 9 genomes (Bpro_3100)
- garK (D-glycerate 2-kinase (EC 2.7.1.-)): 1 of 9 genomes (Mpe_A0976)
- uxuF (Predicted uronate lactonase, PF10282 family): 1 of 9 genomes (Vapar_1718)

Biological process: Glucarate utilization; Galactarate utilization; Galacturonate utilization; Glucuronate utilization
Regulator family: GntR/Others
